# 2-dehydro-3-deoxygluconokinase
EC 2.7.1.45
Class: Transferases > Transferring phosphorus-containing groups > Phosphotransferases with an alcohol group as acceptor
Systematic name: ATP:2-dehydro-3-deoxy-D-gluconate 6-phosphotransferase
Also called: 2-keto-3-deoxygluconokinase; 2-keto-3-deoxy-D-gluconic acid kinase; 2-keto-3-deoxygluconokinase (phosphorylating); 2-keto-3-deoxygluconate kinase; ketodeoxygluconokinase

Reaction:
* ATP + 2-dehydro-3-deoxy-D-gluconate = ADP + 2-dehydro-3-deoxy-6-phospho-D-gluconate

Reactions in KEGG:
* ATP + 2-Dehydro-3-deoxy-D-gluconate <=> ADP + 2-Dehydro-3-deoxy-6-phospho-D-gluconate (R01541)

Substrates:
* ATP; 2-dehydro-3-deoxy-D-gluconate

Products:
* ADP; 2-dehydro-3-deoxy-6-phospho-D-gluconate

Pathways:
* Pentose phosphate pathway (map00030)
* Metabolic pathways (map01100)
* Microbial metabolism in diverse environments (map01120)

Comment:
* The enzyme shows no activity with 2-dehydro-3-deoxy-D-galactonate [1]. cf. EC 2.7.1.178, 2-dehydro-3-deoxyglucono/2-dehydro-3-deoxygalactonokinase.

Orthologs:
* 2-dehydro-3-deoxygluconokinase (kdgK, K00874): E. coli kdgK

History:
* EC 2.7.1.45 created 1965, modified 1976

References:
* CYNKIN MA and ASHWELL G. Uronic acid metabolism in bacteria. IV. Purification and properties of 2-keto-3-deoxy-D-gluconokinase in Escherichia coli. J Biol Chem 235:1576-9 (1960) PMID:13813474
